EC 1.3.1.22: 3-oxo-5alpha-steroid 4-dehydrogenase (NADP+) (BRENDA) (part 8 of 8)
Reaction: a 3-oxo-5alpha-steroid + NADP+ = a 3-oxo-DELTA4-steroid + NADPH + H+

Names used (continued):
- steroid 5alpha-reductase; Homo sapiens, Rattus norvegicus, Arabidopsis thaliana, Solanum lycopersicum, Mesocricetus auratus [Lee 2004, Makridakis 2005, Rosati 2005, Sanchez 2005, McCarthy 2007, Sanchez 2008a, Bratoeff 2007, Sanchez 2008b]
- steroid 5alpha-reductase type II; Homo sapiens [Wang 2010]
- testosterone 5alpha-reductase; Rattus norvegicus [Hirata 2007]
- type 1 5alpha-reductase; Homo sapiens [Amory 2008]
- type 1 5alpha-reductase (isoenzyme); Homo sapiens, Rattus norvegicus [Tindall 2008]
- type 1 5alphaR; Homo sapiens, Rattus norvegicus [Tindall 2008]
- type 1 SR; Homo sapiens [McCarthy 2007]
- type 1 steroid 5alpha reductase; Homo sapiens [McCarthy 2007]
- type 1 steroid 5alpha-reductase; Rattus norvegicus [Sanchez 2005]
- type 2 5alpha-reductase; Homo sapiens [Amory 2008]
- type 2 5alpha-reductase (isoenzyme); Homo sapiens, Rattus norvegicus [Tindall 2008]
- type 2 5alphaR; Homo sapiens, Rattus norvegicus [Tindall 2008]
- type 2 SR; Homo sapiens [McCarthy 2007]
- type 2 steroid 5alpha reductase; Homo sapiens [McCarthy 2007]
- type 2 steroid 5alpha-reductase; Rattus norvegicus [Sanchez 2005]
- type II 5alpha-reductase; Homo sapiens [Wang 2010]
- type-1 5alpha-reductase; Homo sapiens [Rittmaster 2008]
- type-2 5alpha-reductase; Homo sapiens [Rittmaster 2008]

Organism:
- deficient in enzyme activity of isoform I or of isoform II; Mus musculus [Mahendroo 2004]

References:
[Lee 2004] Lee, H.H.; Ho, C.T.; Lin, J.K. Theaflavin-3,3'-digallate and penta-O-galloyl-beta-D-glucose inhibit rat liver microsomal 5alpha-reductase activity and the expression of androgen receptor in LNCaP prostate cancer cells (2004), Carcinogenesis, 25, 1109-1118.
[Mahendroo 2004] Mahendroo, M.; Wilson, J.D.; Richardson, J.A.; Auchus, R.J. Steroid 5alpha-reductase 1 promotes 5alpha-androstane-3alpha,17beta-diol synthesis in immature mouse testes by two pathways (2004), Mol. Cell. Endocrinol., 222, 113-120.
[Makridakis 2005] Makridakis, N.; Reichardt, J.K. Pharmacogenetic analysis of human steroid 5alpha reductase type II: Comparison of finasteride and dutasteride (2005), J. Mol. Endocrinol., 34, 617-623.
[Rosati 2005] Rosati, F.; Bardazzi, I.; De Blasi, P.; Simi, L.; Scarpi, D.; Guarna, A.; Serio, M.; Racchi, M.L.; Danza, G. 5alpha-Reductase activity in Lycopersicon esculentum: cloning and functional characterization of LeDET2 and evidence of the presence of two isoenzymes (2005), J. Steroid Biochem. Mol. Biol., 96, 287-299.
[Sanchez 2005] Sanchez, P.; Torres, J.M.; Ortega, E. Effects of dihydrotestosterone on brain mRNA levels of steroid 5alpha-reductase isozymes in early postnatal life of rat (2005), Neurochem. Res., 30, 577-581.
[Rittmaster 2008] Rittmaster, R.S. 5alpha-reductase inhibitors in benign prostatic hyperplasia and prostate cancer risk reduction (2008), Best Pract. Res. Clin. Endocrinol. Metab., 22, 389-402.
[Hirata 2007] Hirata, N.; Tokunaga, M.; Naruto, S.; Iinuma, M.; Matsuda, H. Testosterone 5alpha-reductase inhibitory active constituents of Piper nigrum leaf (2007), Biol. Pharm. Bull., 30, 2402-2405.
[McCarthy 2007] McCarthy, A.R.; Hartmann, R.W.; Abell, A.D. Evaluation of 4-substituted bicyclic pyridones as non-steroidal inhibitors of steroid 5alpha-reductase (2007), Bioorg. Med. Chem. Lett., 17, 3603-3607.
[Sanchez 2008a] Sanchez, P.; Torres, J.M.; Vilchez, P.; Del Moral, R.G.; Ortega, E. Effects of sulpiride on mRNA levels of steroid 5alpha-reductase isozymes in prostate of adult rats (2008), IUBMB Life, 60, 68-72.
[Bratoeff 2007] Bratoeff, E.; Sainz, T.; Cabeza, M.; Heuze, I.; Recillas, S.; Perez, V.; Rodriguez, C.; Segura, T.; Gonzales, J.; Ramirez, E. Steroids with a carbamate function at C-17, a novel class of inhibitors for human and hamster steroid 5alpha-reductase (2007), J. Steroid Biochem. Mol. Biol., 107, 48-56.
[Tindall 2008] Tindall, D.J.; Rittmaster, R.S. The rationale for inhibiting 5alpha-reductase isoenzymes in the prevention and treatment of prostate cancer (2008), J. Urol., 179, 1235-1242.
[Amory 2008] Amory, J.K.; Anawalt, B.D.; Matsumoto, A.M.; Page, S.T.; Bremner, W.J.; Wang, C.; Swerdloff, R.S.; Clark, R.V. The effect of 5alpha-reductase inhibition with dutasteride and finasteride on bone mineral density, serum lipoproteins, hemoglobin, prostate specific antigen and sexual function in healthy young men (2008), J. Urol., 179, 2333-2338.
[Sanchez 2008b] Sanchez, P.; Torres, J.M.; Gavete, P.; Ortega, E. Effects of swim stress on mRNA and protein levels of steroid 5alpha-reductase isozymes in prefrontal cortex of adult male rats (2008), Neurochem. Int., 52, 426-431.
[Wang 2010] Wang, X.; Liao, J.; Yin, D.; Zhan, F.; Dai, S.; Xie, G.; Sang, X. Establishment of a novel model for studying the effects of extracts of Chinese herb medicine on human type II 5alpha-reductase in vitro. (2010), Yakugaku Zasshi, 130, 1207-1214.